MNXR201040: reaction in the MetaNetX namespace

Reaction: reduced [NADPH--hemoprotein reductase] + a 14alpha-formyl steroid + O2 = oxidized [NADPH--hemoprotein reductase] + a Delta(14) steroid + formate + H2O
Not balanced or not checked.
Compounds:
- reduced [NADPH--hemoprotein reductase] (MNXM1090405; rheaG:11964)
- a 14alpha-formyl steroid (MNXM1133723; chebi:176902), C20H31O*, charge 0, SMILES [*]C1CC[C@@]2(C=O)C3CCC4CCCCC4(C)C3CCC12C
- O2 (MNXM735438; chebi:15379), O2, charge 0, SMILES O=O
- oxidized [NADPH--hemoprotein reductase] (MNXM1090406; rheaG:11965)
- a Delta(14) steroid (MNXM114633; chebi:138031), C19H29*, charge 0, SMILES [*]C1CC=C2C3CCC4CCCCC4(C)C3CCC21C
- formate (MNXM39; chebi:15740), CHO2, charge -1, SMILES [H]C(=O)[O-]
- H2O (WATER; mnx:WATER), H2O, charge 0, SMILES [H]O[H]

The same reaction in each source database:
- Rhea 68068: a 14alpha-formyl steroid + reduced [NADPH--hemoprotein reductase] + O2 = a Delta(14) steroid + formate + oxidized [NADPH--hemoprotein reductase] + H2O + 2 H(+)
